4-(3-Hydroxy-2-naphthyl)-2-oxobut-3-enoic acid <=> 6,7-Benzocoumarin
KEGG reaction R07693

## Equation
4-(3-Hydroxy-2-naphthyl)-2-oxobut-3-enoic acid <=> 6,7-Benzocoumarin

## Compounds
  4-(3-Hydroxy-2-naphthyl)-2-oxobut-3-enoic acid (C16210, C14H10O4)
  6,7-Benzocoumarin (C16211, C13H8O2)

## Substrate-product pairs
  4-(3-Hydroxy-2-naphthyl)-2-oxobut-3-enoic acid / 6,7-Benzocoumarin (RC02095)

## Pathways
  Polycyclic aromatic hydrocarbon degradation (map00624)

## Comment
  unclear reaction
  incomplete reaction
